A biochemical reaction

Equation
(5S)-Albaflavenol + 2 Reduced [2Fe-2S] ferredoxin + 2 H+ + Oxygen <=> Albaflavenone + 2 Oxidized [2Fe-2S] ferredoxin + 2 H2O

Compounds
* H2O (C00001, H2O)
* Oxygen (C00007, O2)
* H+ (C00080, H)
* (5S)-Albaflavenol (C17953, C15H24O)
* Albaflavenone (C17954, C15H22O)
* Reduced [2Fe-2S] ferredoxin (C22150)
* Oxidized [2Fe-2S] ferredoxin (C22151)

Substrate-product pairs
* (5S)-Albaflavenol / Albaflavenone (RC00850)

Pathways
* Sesquiterpenoid and triterpenoid biosynthesis (map00909)
* Biosynthesis of secondary metabolites (map01110)

The reaction described above: (5S)-albaflavenol,reduced-ferredoxin:oxygen oxidoreductase
KEGG reaction R08852

Enzymes
* epi-isozizaene 5-monooxygenase (EC 1.14.15.39)
* Transferred to (EC 1.14.13.106)

Orthologs
* epi-isozizaene 5-monooxygenase / beta-farnesene synthase (CYP170A, K12645)

Comment
* the second step of two-step reaction (see R10072, R08851+R08852)
* (R)-form (see R08853+R08854)

Cross-references
* RHEA: 25983
